Organism: Acidithiobacillus ferrooxidans (strain ATCC 23270 / DSM 14882 / CIP 104768 / NCIMB 8455) (Ferrobacillus ferrooxidans (strain ATCC 23270))

Sub-pathway: malonyl-CoA from acetyl-CoA
Step 1 of 1: Acetyl-coenzyme A carboxylase carboxyl transferase subunit alpha, gene accA (AFE_1462), UniProt B7JA39, EC 2.1.3.15
  N(6)-carboxybiotinyl-L-lysyl-[protein] + acetyl-CoA = N(6)-biotinyl-L-lysyl-[protein] + malonyl-CoA [RHEA:54728]
  Location: Cytoplasm
  Evidence for the pathway: by sequence model

Pathway: malonyl-CoA biosynthesis (lipid metabolism) in Acidithiobacillus ferrooxidans (strain ATCC 23270 / DSM 14882 / CIP 104768 / NCIMB 8455) (Ferrobacillus ferrooxidans (strain ATCC 23270)).
